Ortholog: resveratrol cleavage oxygenase
KEGG ortholog K28521
Symbol: RCO1
EC: 1.13.11.-

## Functional classification
- KEGG Orthology (KO) > Not Included in Pathway or Brite > Unclassified: metabolism > Enzymes with EC numbers

## Cross-references
- COG: COG3670

## References
- Brefort T et al. Cleavage of resveratrol in fungi: characterization of the enzyme Rco1 from Ustilago maydis. Fungal Genet Biol 48:132-43 (2011) PMID:21073977
